TrpR regulon
Escherichia coli K-12 MG1655, RegulonDB 14.5

TrpR, "tryptophan (trp) transcriptional repressor," negatively regulates expression of the trp regulon in response to intracellular levels of tryptophan . The TrpR regulon is involved in tryptophan biosynthesis, transport, and regulation. This regulon partially overlaps with the TyrR regulon, since expression of several genes is regulated by TrpR and TyrR, the transcriptional regulator of the TyrR regulon TrpR represses transcription by interfering with the ability of RNA polymerase to interact with the promoter. The aporepressor is activated as a DNA-binding protein by noncooperative binding of two L-tryptophan molecules to the homodimer. The consensus sequence for TrpR is described as two symmetrically arranged half-sites with the sequence GNACT separated by a spacer of 8 bp. Nonspecific sequences appear to assist TrpR binding to the specific site, because it was observed, by footprinting assay, that the affinity of the specific site increased when the length of sequence used in the experiment was longer . X-ray crystallography of the aporepressor the holorepressor and repressor bound to the operator oligonucleotide as well as NMR studies of the repressor and aporepressor in solution and bound to an operator oligonucleotide reveal that the small 25-kDa protein belongs to the helix-turn-helix (HTH) family.

Encoded by: trpR
Also called: RtrY; TrpR
Active forms: DNA-binding transcriptional repressor TrpR-L-tryptophan
Effectors that activate it: L-tryptophan
Regulator type: transcription factor
Targets: 7 genes (0 activated, 7 repressed, 0 both)
Sequences: binding site in capitals, flanks in lower case

Regulated transcription units and genes:
- aroH (promoter aroHp1, sigma70): aroH, 3-deoxy-7-phosphoheptulonate synthase, Trp-sensitive
    repressor when bound to L-tryptophan, site atgtactagaGAACTAGTGCATTAGCTTatttttttgt at -29.5 from the transcription start; strong evidence (binding of purified proteins; a person inferred or reviewed a computer inference of sequence function based on similarity to a consensus sequence.; gene expression analysis). PMID 10518785, 3050131, 3106331, 3315853, 8613990, 3315854
    repressor when bound to L-tryptophan, site gtcgccgaatGTACTAGAGAACTAGTGCattagcttat at -37.5 from the transcription start; strong evidence (binding of purified proteins; a person inferred or reviewed a computer inference of sequence function based on similarity to a consensus sequence.; gene expression analysis). PMID 10518785, 3050131, 3106331, 3315853, 8613990, 3315854
- aroL-yaiA-aroM (promoter aroLp1, sigma70): aroL, shikimate kinase 2; yaiA, protein YaiA; aroM, protein AroM
    repressor when bound to L-tryptophan, site ttctttacaaTCGAAATTGTACTAGTTTgatggtatga at 48.5 from the transcription start; confirmed evidence (binding of purified proteins; site mutation; a person inferred or reviewed a computer inference of sequence function based on similarity to a consensus sequence.; gene expression analysis). PMID 10518785, 1530846, 7961453, 8613990
    repressor when bound to L-tryptophan, site aatcgaaattGTACTAGTTTGATGGTATgatcgctatt at 56.5 from the transcription start; confirmed evidence (binding of purified proteins; site mutation; a person inferred or reviewed a computer inference of sequence function based on similarity to a consensus sequence.; gene expression analysis). PMID 10518785, 1530846, 7961453, 8613990
- mtr (promoter mtrp2, sigma70): mtr, tryptophan:H+ symporter Mtr
    repressor when bound to L-tryptophan, site ttgtactcgtGTACTGGTACAGTGCAATgcataacaac at -11.5 from the transcription start; confirmed evidence (binding of purified proteins; a person inferred or reviewed a computer inference of sequence function based on similarity to a consensus sequence.; chip-chip evidence used in manual assertion; gene expression analysis; high-throughput expression microarray evidence). PMID 10518785, 1904443, 2061290, 22082910
    repressor when bound to L-tryptophan, site tctgtcttttGTACTCGTGTACTGGTACagtgcaatgc at -19.5 from the transcription start; confirmed evidence (binding of purified proteins; a person inferred or reviewed a computer inference of sequence function based on similarity to a consensus sequence.; chip-chip evidence used in manual assertion; gene expression analysis; high-throughput expression microarray evidence). PMID 10518785, 1904443, 2061290, 22082910
- trpL (promoter trpLp, sigma70): trpL, trp operon leader peptide
    repressor when bound to L-tryptophan, site tgttgacaatTAATCATCGAACTAGTTAactagtacgc at -19.5 from the transcription start; confirmed evidence (binding of purified proteins; site mutation; a person inferred or reviewed a computer inference of sequence function based on similarity to a consensus sequence.; gene expression analysis). PMID 10518785, 3050131, 3315853, 33608564, 8613990, 3315854
    repressor when bound to L-tryptophan, site tcgaactagtTAACTAGTACGCAAGTTCacgtaaaaag at -3.5 from the transcription start; confirmed evidence (binding of purified proteins; site mutation; a person inferred or reviewed a computer inference of sequence function based on similarity to a consensus sequence.; gene expression analysis). PMID 10518785, 3050131, 3315853, 33608564, 8613990, 3315854
    repressor when bound to L-tryptophan, site attaatcatcGAACTAGTTAACTAGTACgcaagttcac at -11.5 from the transcription start; confirmed evidence (binding of purified proteins; site mutation; a person inferred or reviewed a computer inference of sequence function based on similarity to a consensus sequence.; gene expression analysis). PMID 10518785, 3050131, 3315853, 33608564, 8613990, 3315854
- trpR (promoter trpRp, sigma70): trpR, DNA-binding transcriptional repressor TrpR
    repressor when bound to L-tryptophan, site atatgctatcGTACTCTTTAGCGAGTACaaccggggga at -0.5 from the transcription start; strong evidence (binding of purified proteins; a person inferred or reviewed a computer inference of sequence function based on similarity to a consensus sequence.; gene expression analysis). PMID 10518785, 3050131, 32973254, 3315853, 7012834, 8613990, 3315854
